MNXR146809: Demand for Folic Aicd

Reaction: folate (MNXM617) [side 1] = folate (MNXM617) [side 2]
Mass and charge balanced. Transport between compartments.
Compounds:
- folate (MNXM617; chebi:62501), C19H17N7O6, charge -2, SMILES NC1=NC2=C(N=C(CNC3=CC=C(C(=O)N[C@@H](CCC(=O)[O-])C(=O)[O-])C=C3)C=N2)C(=O)N1

The same reaction in each source database:
- BiGG DM_fol_c (Demand for Folic Aicd): Folate [model boundary] = Folate [cytosol]
- BiGG EX_fol_e (EX fol LPAREN e RPAREN): Folate [model boundary] = Folate [extracellular]
- BiGG r0962 (Facilitated diffusion): Folate [mitochondrion] = Folate [cytosol]
- BiGG r0963 (Facilitated diffusion): Folate [cytosol] = Folate [extracellular]
- SABIO-RK 14118: Folate [inside] <=> Folate [outside]
- ModelSEED rxn29888 (folate transport (Plasma membrane); TRANS-RXNBWI-30.ce; folate transport): Folate [inside] = Folate [outside]
- ModelSEED rxn38796 (folate transport (Plastidial membrane); TRANS-RXNBWI-28.cd; folate transport): Folate [outside] = Folate [inside]
- ModelSEED rxn38798 (folate transport (Mitochondrial membrane); TRANS-RXNBWI-31.cm; folate transport): Folate [inside] = Folate [outside]
- VMH FOLte: Folate [cytosol] => Folate [extracellular]
- VMH FOLtepp: Folate [cytosol] => Folate [periplasm]
- VMH FOLtex: Folate [extracellular] => Folate [periplasm]
- VMH r0962: Folate [cytosol] => Folate [mitochondrion]
- VMH r0963: Folate [extracellular] => Folate [cytosol]
